Relations of Homo sapiens PTMS in Comparative Toxicogenomics Database, through Pathway Commons
This database curates links between chemicals and genes. Its gene-to-gene pairs are inferred by rule, often only because both genes are linked to the same chemical, so the cited papers may not show a direct effect.

PTMS has its expression controlled by NOG [PMID 27188386]; PPARA [PMID 19710929].
PTMS is affected by FR900359 [PMID 37730182]; Lactic Acid [PMID 30851411]; N(alpha)-methyl-L-tryptophan [PMID 31054353]; Resveratrol [PMID 23557933]; Selenium [PMID 19244175]; Vitamin E [PMID 19244175]; aflatoxin B1 [PMID 20106945]; all-trans-retinoic acid [PMID 33167477]; ampicillin [PMID 21632981]; atrazine [PMID 22378314]; benzo[a]pyrene [PMID 20106945, 21632981, 22610609, 27901495]; bisphenol A [PMID 25181051, 30816183, 30903817, 34186270]; bisphenol F [PMID 34186270]; butan-1-ol [PMID 29432896]; butanal [PMID 26079696]; cadmium atom [PMID 23369406]; cadmium dichloride [PMID 12760830]; caffeine [PMID 35688186]; cobalt dichloride [PMID 19320972]; cyclosporin A [PMID 20106945, 27989131]; dorsomorphin [PMID 27188386]; doxorubicin [PMID 29803840]; genistein [PMID 16705744]; hydrogen peroxide [PMID 12419474]; ivermectin [PMID 32959892].
PTMS is affected by methylmercury chloride [PMID 23179753, 26272509, 27188386]; pirinixic acid [PMID 19710929]; potassium dichromate [PMID 11678601]; quinolin-8-ol [PMID 21632981]; sodium arsenite [PMID 28589171]; temozolomide [PMID 31758290]; thimerosal [PMID 27188386]; tunicamycin [PMID 22378314]; valproic acid [PMID 25979313, 29154799].